Organism: Elusimicrobium minutum (strain Pei191)

Member: Formate--tetrahydrofolate ligase, gene fhs (Emin_1052), UniProt B2KDK9, EC 6.3.4.3
  (6S)-5,6,7,8-tetrahydrofolate + formate + ATP = (6R)-10-formyltetrahydrofolate + ADP + phosphate [RHEA:20221]
  Evidence for the pathway: by sequence model
Member: Bifunctional protein FolD, gene folD (Emin_0264), UniProt B2KB67, EC 1.5.1.5, 3.5.4.9
  (6R)-5,10-methylene-5,6,7,8-tetrahydrofolate + NADP(+) = (6R)-5,10-methenyltetrahydrofolate + NADPH [RHEA:22812]
  (6R)-5,10-methenyltetrahydrofolate + H2O = (6R)-10-formyltetrahydrofolate + H(+) [RHEA:23700]
  Evidence for the pathway: by sequence model
Member: Serine hydroxymethyltransferase, gene glyA (Emin_1463), UniProt B2KER5, EC 2.1.2.1
  (6R)-5,10-methylene-5,6,7,8-tetrahydrofolate + glycine + H2O = (6S)-5,6,7,8-tetrahydrofolate + L-serine [RHEA:15481]
  Cofactors: pyridoxal 5'-phosphate
  Location: Cytoplasm
  Evidence for the pathway: by sequence model

Pathway: tetrahydrofolate interconversion (one-carbon metabolism) in Elusimicrobium minutum (strain Pei191).
